Possible Homo sapiens genes, matched automatically to the figure's text: IRGM, SOX13, ACE, CTSG, CMAS, PTPRN2, HLA-DRA, LNPEP, PSG1, HLA-DQB2, AGTR2, REN, GNAL, LTBP1, GNAQ, RFC1, SLK, GSN, PTPN22, ENG, PXN, G6PC2, BMX, MAPT, PTPN12, IL6, DES, IRS4, BTC, CASP2, INS, TAGAP, CPE, STK24, PSMC3, FABP2, FOXP3, AIRE, PSMD9, GCKR, PTPRN, IFNG, ITPR3, WNK3, MICA, HLA-G

Caption: The KEGG pathways in the PPI network of T1D. The nodes involved in Th17 cell differentiation (hsa04659), type 1 diabetes mellitus (hsa04940), Th1 and Th2 cell differentiation (hsa04658), NF-kappa B signaling pathway (hsa04064), apoptosis (hsa04210), and TNF signaling pathway (hsa04668) were colored in blue, red, green, yellow, pink, and orange, respectively. The KEGG information were from KEGG database,. The PPI network was generated using STRING v11.0 (https://string-db.org/).
Paper: Elucidate multidimensionality of type 1 diabetes mellitus heterogeneity by multifaceted information. Shaw-Ji Chen, et al. Sci Rep. 2021;11:20965. PMC8545927, F2
Pathway figure: Elucidate multidimensionality of type 1 diabetes mellitus heterogeneity by multifaceted information
